Pimeloyl-CoA biosynthesis in Bacillus subtilis (strain BSn5)

Class: Metabolic intermediate metabolism

Sub-pathway: pimeloyl-CoA from pimelate
Step 1 of 1: 6-carboxyhexanoate--CoA ligase, gene bioW (BSn5_05960), UniProt E8VHU4, EC 6.2.1.14
  heptanedioate + ATP + CoA = 6-carboxyhexanoyl-CoA + AMP + diphosphate [RHEA:14781]
  Cofactors: Mg(2+)
  Function: Catalyzes the transformation of pimelate into pimeloyl-CoA with concomitant hydrolysis of ATP to AMP.
  Evidence for the pathway: by sequence model
